Mir1a-1 (MGI:MGI:2676869)
Organism: Mus musculus
Type: Gene Ontology causal activity model

Annotated activities:
- Mir1a-1 acts causally upstream of or within negative regulation of gene expression [PMID 21690310]
- Mir1a-1 acts causally upstream of or within regulation of calcineurin-NFAT signaling cascade [PMID 6466370]
- Mir1a-1 acts causally upstream of or within post-transcriptional regulation of gene expression [PMID 19188439]
- Mir1a-1 acts causally upstream of or within regulation of gene expression [PMID 23571754]
- Mir1a-1 acts causally upstream of or within negative regulation of translation [PMID 19188439]
- Mir1a-1 acts causally upstream of or within miRNA-mediated post-transcriptional gene silencing (occurs in heart) [PMID 15361871]
- Mir1a-1 acts causally upstream of or within cellular response to leukemia inhibitory factor [PMID 20439489]
Other statements:
- Mir1a-1 (part of RISC complex) [PMID 23185045]